CTBP2: pathway-derived functional interactions
Reactome functional interaction network. Organism: Homo sapiens.

- CTBP2 acts on [expression control] ALX4, ARX, BARHL1, BARHL2, BARX1, BMP4, CBX8, CDKN2A, CDKN2C, CDX2, CPNE5, CRYAB, DLX1, DLX2, DLX4, DLX5, DLX6, DMRT3, DMRTA2, EBF2, EBF3, EMX1, EMX2, EN1, EN2, EOMES, EVX1, EVX2, FEV, FEZF2, FLI1, FOXA2, FOXB1, FOXB2, FOXC1, FOXD2, FOXF1, FOXF2, FOXJ1, FOXL2, GATA2, GATA3, GATA4, GATA6, GBX2, GFI1, GSX2, HAND1, HAND2, HLX, HMX1, HMX2, HOXA10, HOXA11, HOXA2, HOXA9, HOXB4, HOXB5, HOXB7, HOXB8, HOXB9, HOXC11, HOXC9, HOXD11, HOXD12, HOXD13, HOXD3, HOXD8, HOXD9, IRX1, IRX3, IRX4, IRX5, ISL2, LBX1, LEF1, LHX1, LHX2, LHX5, LHX9, LMX1B, MAFB, MECOM, MEIS2, MNX1, MSX1, MSX2, NEUROD2, NEUROG2, NEUROG3, NKX2-1, NKX2-2, NKX2-3, NKX2-5, NKX2-6, NKX3-2, NKX6-1, NR2E1, NR2F1, NR2F2, OLIG2, OLIG3, ONECUT1, ONECUT2, ONECUT3, OSR1, OSR2, OTP, OTX1, PAX1, PAX2, PAX3, PAX5, PAX6, PAX7, PAX9, PELP1, PITX1, PITX2, POU3F2, POU3F3, POU4F1, POU4F2, POU4F3, PRDM12, PRDM13, PRDM6, PRKRA, PRRX1, RFX4, SATB2, SHOX2, SIM2, SIX1, SIX2, SIX3, SIX6, SKOR1, SOX1, SOX14, SOX17, SP9, TBX1, TBX2, TBX20, TBX3, TBX4, TBX5, TFAP2A, TFEB.
- CTBP2 acts on [expression control] TLX1, TWIST1, UNCX, VAX1, VAX2, WNT1, WNT10B, WNT5A, WT1, ZFHX3, ZIC1, ZIC4, ZNF503.
- CTBP2 is functionally linked, without direction, to [same complex] BSN, DNAJC5, OTOF, PCLO, RAB3A, SLC17A8, SYN1, SYP, VAMP2.
- CTBP2 is functionally linked, without direction, to [shared input] SNAP25, STX1A.